The kynurenine pathway of tryptophan metabolism in the brain
Microglial Drug Targets in AD: Opportunities and Challenges in Drug Discovery and Development. Knut Biber, et al. Front Pharmacol. 2019;10:840. PMC6716448, F3

The kynurenine pathway of tryptophan metabolism in the brain. Simplified diagram depicting the tryptophan–kynurenine pathway. Metabolism of tryptophan along the kynurenine pathway in the brain is regulated by a variety of enzymes that are largely segregated by cell type.

Automatic matches of the figure's words to Homo sapiens gene names (unchecked): IDO1, DLX3, TDO2, KYNU, KMO, HAAO
